Captan
Drosophila melanogaster, Comparative Toxicogenomics Database, MeSH D002215

Captan results in increased expression of protein:
- Hsp70Bb (PMID 12726998)
